RHEA:12252: coniferin beta-glucosidase

Enzyme classification: EC 3.2.1.126, coniferin beta-glucosidase
Equation: 4-O-(beta-D-glucosyl)-(E)-coniferol + H2O = (E)-coniferol + D-glucose
Left side:
- 4-O-(beta-D-glucosyl)-(E)-coniferol [coniferin]: CHEBI:16220; formula C16H22O8, charge 0; SMILES COc1cc(/C=C/CO)ccc1O[C@@H]1O[C@H](CO)[C@@H](O)[C@H](O)[C@H]1O
- H2O [water]: CHEBI:15377; formula H2O, charge 0; SMILES O
Right side:
- (E)-coniferol [coniferol]: CHEBI:17745; formula C10H12O3, charge 0; SMILES COc1cc(/C=C/CO)ccc1O
- D-glucose [D-glucopyranose]: CHEBI:4167; formula C6H12O6, charge 0; SMILES OC[C@H]1OC(O)[C@H](O)[C@@H](O)[C@@H]1O
Reaction SMILES (left to right): COC1=CC(/C=C/CO)=CC=C1O[C@@H]1O[C@H](CO)[C@@H](O)[C@H](O)[C@H]1O.[H]O[H]>>COC1=CC(/C=C/CO)=CC=C1O.OC[C@H]1OC(O)[C@H](O)[C@@H](O)[C@@H]1O
Status: approved, chemically balanced.
Gene Ontology function: GO:0047782 coniferin beta-glucosidase activity
Cross-references: MetaCyc CONIFERIN-BETA-GLUCOSIDASE-RXN; KEGG R02595

Enzymes curated in Swiss-Prot (1 proteins, 1 organisms):
- Pinus contorta (Shore pine) (Lodgepole pine): Coniferin beta-glucosidase (Q9ZT64; experimental; PMID:10412914, PMID:7724669)

Literature: PMID:27355, PMID:9630531, PMID:10412914, PMID:7724669, PMID:25181
